A drug

Properties
Formula: C13H18ClNO. HCl
Exact mass: 275.0844
Mol weight: 276.20

Efficacy
Antiparkinsonian, Antipsychotic

The drug described above: Lometraline hydrochloride (USAN)
KEGG drug D02669

Cross-references
CAS: 30060-91-4
PubChem: 17396838
LigandBox: D02669
